Genmapp view of the epidermal growth factor (EGF) signaling pathway
High resolution genomic analysis of sporadic breast cancer using array-based comparative genomic hybridization. Tara L Naylor, et al. Breast Cancer Res. 2005;7(6):R1186-R1198. PMC1410746, F3

Genmapp view of the epidermal growth factor (EGF) signaling pathway. Array-based comparative genomic hybridization copy number frequency data are represented with gains in green and losses in red.

Candidate Homo sapiens genes, from OCR of the figure and alias matching: EGF, HRAS, ERBB2, EGFR, NRAS, GRB2, SOST, MBP, MAP2, ELK1
